# (Gal)4 (GalNAc)1 (Glc)1 (GlcNAc)1 (Cer)1
KEGG glycan G00103

## Properties
- Mass: 1217.1 (Cer)
- Composition: (Gal)4 (GalNAc)1 (Glc)1 (GlcNAc)1 (Cer)1

## Pathways
- Glycosphingolipid biosynthesis - globo and isoglobo series (map00603)

## Classification
- Lipids > SP  Sphingolipids > SP05 Neutral glycosphingolipids > SP0502 Galalpha1-4Galbeta1-4Glc- (Globo series)

## Cross-references
- GlyTouCan: G62971NJ
- LIPIDMAPS: LMSP0502AG00
- JCGGDB: JCGG-STR007915
